Finding branched pathways in metabolic network via atom group tracking
Finding branched pathways in metabolic network via atom group tracking. Yiran Huang, et al. PLoS Comput Biol. 2021 Feb;17(2):e1008676. PMC7880430, F3

a) The known branched pathway from pregnenolone to 11beta-Hydroxyprogesterone in KEGG. b) The found pathway of BPAT-M. c) The found pathway of BPAT-S. d) The found pathway of Retrace. e) The found pathway of BPFinder. The compounds circled with dashed ellipses are the branched compounds in the pathways. In the found pathways, the reactions that appear with the same substrates and products in the known pathway are drawn in green. The conserved atom groups from pregnenolone in the branched compounds are drawn in red in the dashed rectangles.

Automatic matches of the figure's words to Homo sapiens gene names (unchecked): C6
